microRNA: hsa-miR-1273c
Species: Homo sapiens
Database: miRTarBase
Content: experimentally tested microRNA to target interactions; genes are those of the organism named

Weak evidence from HITS-CLIP, PMID 23313552 (4):
SLC35A3, REPIN1, RBM23, FAM234B

Weak evidence from HITS-CLIP, PMID 23824327 (5):
- ACTR1A (actin related protein 1A)
- ANKRD42 (ankyrin repeat domain 42)
- HOOK3 (hook microtubule tethering protein 3)
- OLFML2A (olfactomedin like 2A)
- XKR4 (XK related 4)

Weak evidence from HITS-CLIP, PMID 27418678 (1):
- MBL2 (mannose binding lectin 2)

Weak evidence from PAR-CLIP, PMID 21572407 (1):
- ARIH1 (ariadne RBR E3 ubiquitin protein ligase 1)

Weak evidence from PAR-CLIP, PMID 22012620 (1):
NELFE

Weak evidence from PAR-CLIP, PMID 23446348 (2):
FN3KRP, HOXC11

Weak evidence from PAR-CLIP, PMID 23592263 (2):
- M6PR (mannose-6-phosphate receptor, cation dependent)
- NR1D2 (nuclear receptor subfamily 1 group D member 2)

Weak evidence from PAR-CLIP, PMID 26701625 (1):
GANAB

Weak evidence from PAR-CLIP, PMID 27292025 (8):
ARL10, CD274, GJC1, GLB1L3, NME1-NME2, PCBD2, POLM, THAP1
